Text mining of the figure suggests these Homo sapiens genes: CD36, FYN, KEAP1, PRDX2, SYK

Caption: (A) In vascular smooth muscle cells, CD36 signaling was shown to downregulate the antioxidant transcription factor Nrf2. Nrf2 is normally a cytosolic protein held in an inactive state by binding to an inhibitory partner known as KEAP or Inhibitor of Nrf2 (INrf2). Upon oxidative stress the two proteins dissociate and Nrf2 translocates to the nucleus where it binds to specific DNA sequences known as antioxidant response elements (ARE) to promote transcription of multiple antioxidant genes, including peroxiredoxin 2 (Prdx2) and heme oxygenase-1 (HO-1). CD36 signaling via the Src family kinase Fyn, leads to phosphorylation of nuclear Nrf2, nuclear export, and degradation, thereby preventing upregulation of antioxidants and thus promoting reactive oxygen species accumulation and pro-atherogenic cellular activity. (B) In microvascular endothelial cells (MVEC), vascular endothelial growth factor receptor 2 (VEGFR2) recognizes its ligand VEGF and becomes phosphorylated. VEGFR2 than transduces signals to mediate cellular migration, proliferation, and tube formation important for angiogenesis. However, CD36 through recognition of thrombospondin-1 and related proteins promotes activation of Fyn, p38 MAP kinase, and apoptosis initiating caspases, which overall limits endothelial cell migration and tube formation. CD36 also forms functional complexes with VEGFR2, promoting a spleen tyrosine kinase (Syk)-dependent phosphorylation and activation of the Src-homology Protein Tyrosine Phosphatase 1 (SHP-1), which dephosphorylates VEGFR2 to limit MVEC function. (C) In macrophages, CD36 was shown to form a complex with multiple proteins in membrane microdomains, including CD9, Toll-Like Receptors, Fc Receptor γ, and Na-K ATPase. Upon oxLDL binding, CD36 promotes direct recruitment and activation of Src family kinases (particularly Lyn via its association with Na-K ATPase) for signal transduction. This signal transduction promotes the phosphorylation of focal adhesion kinases for cytoskeletal rearrangement, loss of cellular locomotion, and macrophage trapping. In addition, this signal transduction increases the generation of reactive oxygen species from NADPH oxidase. These species modify the protein tyrosine phosphatase SHP2 inactivating the enzyme, which regulates Src kinase-mediated signaling. oxLDL recognition by CD36 also promotes Vav family guanine nucleotide exchange factors that promote Rac activity to modulate non-muscle myosin II and regulation of cellular locomotion. Vavs also connect CD36 to an oxLDL-uptake mechanism that is dependent on dynamin. In relation to oxLDL uptake, MAP kinase activation (JNK1/2) was shown to be essential for CD36-mediated macrophage foam cell formation. The mechanistic connection between CD36, Toll-like receptors, and Na-K ATPase were shown to be linked to activation of pro-inflammatory pathways, including the NF-kB pathway and activation of the NLRP3 inflammasome, that promotes atherosclerosis. The CD36 and Toll-like receptor signaling pathway was linked to cholesterol crystal deposition and foam cell formation.Image (A) was originally printed in Li W. et al. (2010) Journal of Clinical Investigations by the American Society of Clinical Investigations. It was modified and reprinted with permission.Image (B) was originally published in Chu L.Y. et al. (2013) Blood by the American Society of Hematology. It was modified and reprinted with permission.Image (C) image was originally printed in Park Y.M. (2014) Experimental and Molecular Medicine by Springer Nature. It was modified and reprinted.
Paper: CD36 Signaling in Vascular Redox Stress. Moua Yang, et al. Free Radic Biol Med. ;136:159-171. PMC6488418, F4
Pathway figure: Figure 2.CD36 redox signaling in vascular smooth muscle cells, microvascular endothelial cells, and monocytes/macrophages
